Silver Nitrate
Daphnia magna, Comparative Toxicogenomics Database, MeSH D012835

Effects on cell and tissue processes:
- Silver Nitrate results in decreased cellular response to xenobiotic stimulus, in Body Regions (PMID 27376922)
- [Silver Nitrate results in decreased cellular response to xenobiotic stimulus] which results in decreased export of calcein AM, in Body Regions (PMID 27376922)
